A compound

Properties
* Formula: C38H44N2O6
* Exact mass: 624.3199
* Mol weight: 624.76

Classification
* Phytochemical compounds > Alkaloids > Alkaloids derived from tyrosine > Isoquinoline alkaloids

Name of this compound: Dauricine
KEGG compound C09419

Cross-references
* CAS: 524-17-4
* PubChem: 11610
* ChEBI: 4331
* KNApSAcK: C00001845 C00028131
* J-GLOBAL: J8.642H
